ATM (ATM serine/threonine kinase)
Homo sapiens, OmniPath curated transcription factor targets

Targets, with the resources that list them (22):
- TNFRSF10B (TNF receptor superfamily member 10b): TRRUST; PMID 19351839
- MCL1 (MCL1 apoptosis regulator, BCL2 family member): TRRUST; PMID 20164679
- SP1 (Sp1 transcription factor): TRRUST; PMID 11466608, 12926986
- FOXM1 (forkhead box M1): TRRUST; PMID 21518729
- PBK (PDZ binding kinase): TRRUST; PMID 15220931
- BCL2 (BCL2 apoptosis regulator): TRRUST; PMID 16214353
- FAS (Fas cell surface death receptor): TRRUST; PMID 19502594
- PCNA (proliferating cell nuclear antigen): TRRUST; PMID 22362778
- PMAIP1 (phorbol-12-myristate-13-acetate-induced protein 1): TRRUST; PMID 20368352
- DUSP1 (dual specificity phosphatase 1): TRRUST; PMID 17178844
- KLRK1 (killer cell lectin like receptor K1): TRRUST; PMID 19767562
- APLF (aprataxin and PNKP like factor): TRRUST; PMID 18077224
- MTF1 (metal regulatory transcription factor 1): TRRUST; PMID 12926986
- PVR (PVR cell adhesion molecule): TRRUST; PMID 21406724
- TERF1 (telomeric repeat binding factor 1): TRRUST; PMID 17694070
- SLC2A1 (solute carrier family 2 member 1): TRRUST; PMID 20676049
- BAX (BCL2 associated X, apoptosis regulator): TRRUST; PMID 16214353
- IGF1R (insulin like growth factor 1 receptor): TRRUST; PMID 11172010
- VEGFA (vascular endothelial growth factor A): TRRUST; PMID 20676049
- CFLAR (CASP8 and FADD like apoptosis regulator): TRRUST; PMID 19351839, 20876284
- GADD45A (growth arrest and DNA damage inducible alpha): TRRUST; PMID 20164679
- CDKN1A (cyclin dependent kinase inhibitor 1A): TRRUST; PMID 12420214
